Regulon: UxuR regulon
Organism: Photorhabdus luminescens subsp. laumondii TTO1
Source: RegPrecise 3
Regulator type: Transcription factor
Regulation mode: repressor
Size: 9 genes in 3 operons
Method: comparative genomics reconstruction; positions are relative to the first gene's start codon
Biological process: Glucuronate utilization
Effector: Glucuronate
Regulator family: GntR/Others
Regulator locus tag: plu0171
Regulog: UxuR - Enterobacteriales

Regulated operons:
- uxuP. Sites: gAtTTGaTcgACCAAaTa at -262 (score 4.4); ATATTGGTCAACCAAATC at -114 (score 5.4). Genes: uxuP (plu0172): Predicted glucuronate TRAP-type transporter, periplasmic component.
- uxuR-uxuA. Site: TTTTTGGTTGACCAATTT at -77 (score 5.7). Genes: uxuR (plu0171): D-glucuronate repressor, GntR family; uxuA (plu0170): Mannonate dehydratase (EC 4.2.1.8).
- uxuQ-uxuM-uxuB-uxaC2-kdgK2-eda2. Sites: GATTTGGTTGACCAATAT at -201 (score 5.5); tAtTTGGTcgAtCAAaTc at -53 (score 4.5). Genes: uxuQ (plu0173): Predicted glucuronate TRAP-type transporter, small permease component; uxuM (plu0174): Predicted glucuronate TRAP-type transporter, laerge permease component; uxuB (plu0175): D-mannonate oxidoreductase (EC 1.1.1.57); uxaC2 (plu0176): Uronate isomerase (EC 5.3.1.12); kdgK2 (plu0177): 2-dehydro-3-deoxygluconate kinase (EC 2.7.1.45); eda2 (plu0178): 2-dehydro-3-deoxyphosphogluconate aldolase (EC 4.1.2.14).
